Compound: Retamine
KEGG compound C10780

Properties
* Formula: C15H26N2O
* Exact mass: 250.2045
* Mol weight: 250.38

Classification
* Phytochemical compounds > Alkaloids > Alkaloids derived from lysine > Quinolizidine alkaloids

Cross-references
* CAS: 2122-29-4
* PubChem: 12963
* ChEBI: 8813
* KNApSAcK: C00002233
* J-GLOBAL: J14.860A
